Curated chemical-gene interactions, Comparative Toxicogenomics Database (part 2 of 2)
Organism: Rattus norvegicus

- eupafolin inhibits the reaction [[Streptozocin co-treated with the compound] results in decreased expression of SLC2A4 protein] (PMID 37566541)
- the compound inhibits the reaction [Letrozole results in decreased expression of SLC2A4 mRNA] (PMID 32298659)
- Quercetin inhibits the reaction [[Streptozocin co-treated with the compound] results in decreased expression of SLC2A4 protein] (PMID 37566541)
- [Streptozocin co-treated with the compound] results in decreased expression of SLC2A4 protein (PMID 37566541)
- Resveratrol inhibits the reaction [[Streptozocin co-treated with the compound] results in decreased expression of SNAP23 mRNA] (PMID 25999625)
- [Streptozocin co-treated with the compound] results in decreased expression of SNAP23 mRNA (PMID 25999625)
- Dronabinol promotes the reaction [[Streptozocin co-treated with the compound] results in increased expression of SOD1 protein] (PMID 31081965)
- [Streptozocin co-treated with the compound] results in increased expression of SOD1 protein (PMID 31081965)
- the compound inhibits the reaction [Resveratrol results in increased expression of SOD2 mRNA] (PMID 23891692)
- Resveratrol inhibits the reaction [[Streptozocin co-treated with the compound] results in decreased expression of STX4 mRNA] (PMID 25999625)
- [Streptozocin co-treated with the compound] results in decreased expression of STX4 mRNA (PMID 25999625)
- Gliclazide inhibits the reaction [[the compound co-treated with Streptozocin] results in increased expression of TNF protein] (PMID 20307516)
- [the compound co-treated with Streptozocin] results in increased expression of TNF protein (PMID 20307516)
- Resveratrol inhibits the reaction [[the compound co-treated with Streptozocin] results in increased expression of TNF protein] (PMID 20307516)
- Resveratrol inhibits the reaction [[Streptozocin co-treated with the compound] results in increased expression of TNF protein] (PMID 21439372)
- [Streptozocin co-treated with the compound] results in increased expression of TNF protein (PMID 21439372, 31081965)
- Resveratrol inhibits the reaction [[Streptozocin co-treated with the compound] results in decreased expression of VAMP2 mRNA] (PMID 25999625)
- [Streptozocin co-treated with the compound] results in decreased expression of VAMP2 mRNA (PMID 25999625)

Effects on cell and tissue processes:
- the compound inhibits the reaction [[Letrozole results in increased negative regulation of protein serine/threonine kinase activity] which results in decreased AMP-activated protein kinase activity], in Adipose Tissue (PMID 32298659)
- the compound inhibits the reaction [2,2'-dipyridyl disulfide results in increased apoptotic process], in Embryonic Structures, Prosencephalon, Neurons, Cells, Cultured (PMID 11331359)
- Resveratrol inhibits the reaction [[Streptozocin co-treated with the compound] results in increased apoptotic process], in Heart (PMID 23677724)
- Resveratrol inhibits the reaction [[Streptozocin co-treated with the compound] results in increased apoptotic process], in Retina (PMID 23406761)
- [Streptozocin co-treated with the compound] results in increased apoptotic process, in Heart (PMID 23677724)
- [Streptozocin co-treated with the compound] results in increased apoptotic process, in Retina (PMID 23406761)
- Dronabinol inhibits the reaction [[[Streptozocin co-treated with the compound] results in increased cellular response to DNA damage stimulus] which results in increased abundance of 8-Hydroxy-2'-Deoxyguanosine], in Kidney (PMID 31081965)
- [Methionine co-treated with Thiamine co-treated with the compound co-treated with alpha-Tocopherol co-treated with Zinc] inhibits the reaction [[Isoniazid co-treated with Rifampin co-treated with Ethambutol co-treated with Pyrazinamide] results in increased cellular response to DNA damage stimulus], in Testis, Cell Nucleus (PMID 27919644)
- [Streptozocin co-treated with the compound] results in increased cellular response to DNA damage stimulus, in Kidney (PMID 31081965)
- [[Streptozocin co-treated with the compound] results in increased cellular response to DNA damage stimulus] which results in increased abundance of 8-Hydroxy-2'-Deoxyguanosine, in Kidney (PMID 31081965)
- eupafolin inhibits the reaction [[[Streptozocin co-treated with the compound] affects cholesterol metabolic process] which results in increased abundance of Cholesterol], in Serum (PMID 37566541)
- Quercetin inhibits the reaction [[[Streptozocin co-treated with the compound] affects cholesterol metabolic process] which results in increased abundance of Cholesterol], in Serum (PMID 37566541)
- [Streptozocin co-treated with the compound] affects cholesterol metabolic process, in Serum (PMID 37566541)
- [[Streptozocin co-treated with the compound] affects cholesterol metabolic process] which results in increased abundance of Cholesterol, in Serum (PMID 37566541)
- eupafolin inhibits the reaction [[[Streptozocin co-treated with the compound] affects detection of oxidative stress] which results in decreased abundance of Glutathione], in Liver (PMID 37566541)
- eupafolin inhibits the reaction [[[Streptozocin co-treated with the compound] affects detection of oxidative stress] which results in increased abundance of Thiobarbituric Acid Reactive Substances], in Liver (PMID 37566541)
- Quercetin inhibits the reaction [[[Streptozocin co-treated with the compound] affects detection of oxidative stress] which results in decreased abundance of Glutathione], in Liver (PMID 37566541)
- Quercetin inhibits the reaction [[[Streptozocin co-treated with the compound] affects detection of oxidative stress] which results in increased abundance of Thiobarbituric Acid Reactive Substances], in Liver (PMID 37566541)
- [Streptozocin co-treated with the compound] affects detection of oxidative stress, in Liver (PMID 37566541)
- [[Streptozocin co-treated with the compound] affects detection of oxidative stress] which results in decreased abundance of Glutathione, in Liver (PMID 37566541)
- [[Streptozocin co-treated with the compound] affects detection of oxidative stress] which results in increased abundance of Thiobarbituric Acid Reactive Substances, in Liver (PMID 37566541)
- the compound inhibits the reaction [Letrozole results in decreased estrous cycle], in Genitalia, Female (PMID 32298659)
- [[Alloxan co-treated with the compound] affects glucose homeostasis] which results in increased abundance of Glucose, in Blood (PMID 26429928)
- the compound inhibits the reaction [Letrozole results in decreased glucose homeostasis], in Serum (PMID 32298659)
- the compound inhibits the reaction [[Letrozole results in decreased glucose homeostasis] which results in increased abundance of Blood Glucose], in Serum (PMID 32298659)
- Resveratrol inhibits the reaction [[Dietary Fats co-treated with the compound co-treated with Streptozocin] results in decreased glucose homeostasis], in Duodenum (PMID 25849131)
- Resveratrol inhibits the reaction [[[Dietary Fats co-treated with the compound co-treated with Streptozocin] results in decreased glucose homeostasis] which results in increased abundance of Blood Glucose], in Duodenum (PMID 25849131)
- Resveratrol inhibits the reaction [[[Dietary Fats co-treated with the compound co-treated with Streptozocin] results in decreased glucose homeostasis] which results in increased chemical synthesis of Glucose], in Duodenum (PMID 25849131)
- [Streptozocin co-treated with the compound co-treated with Dietary Fats] results in decreased glucose homeostasis, in Liver (PMID 25849131)
- [[Streptozocin co-treated with the compound co-treated with Dietary Fats] results in decreased glucose homeostasis] which results in increased abundance of Blood Glucose, in Liver (PMID 25849131)
- [[Streptozocin co-treated with the compound co-treated with Dietary Fats] results in decreased glucose homeostasis] which results in increased chemical synthesis of Glucose, in Liver (PMID 25849131)
- [Methionine co-treated with Thiamine co-treated with the compound co-treated with alpha-Tocopherol co-treated with Zinc] inhibits the reaction [[Isoniazid co-treated with Rifampin co-treated with Ethambutol co-treated with Pyrazinamide] results in decreased glutathione biosynthetic process], in Testis (PMID 27919644)
- Pioglitazone inhibits the reaction [[Streptozocin co-treated with the compound] results in decreased glutathione biosynthetic process], in Liver (PMID 29247773)
- Saponins inhibits the reaction [[Streptozocin co-treated with the compound] results in decreased glutathione biosynthetic process], in Liver (PMID 29247773)
- [Streptozocin co-treated with the compound] results in decreased glutathione biosynthetic process, in Liver (PMID 29247773)
- [the compound co-treated with Resveratrol] inhibits the reaction [[[Aflatoxin B1 co-treated with Ethanol] affects glutathione metabolic process] which results in decreased abundance of Glutathione], in Liver (PMID 32894639)
- [the compound co-treated with Resveratrol] inhibits the reaction [[Ethanol co-treated with Aflatoxin B1] results in decreased glutathione peroxidase activity], in Liver (PMID 32894639)
- [the compound co-treated with Resveratrol] inhibits the reaction [[Aflatoxin B1 co-treated with Ethanol] results in decreased glutathione transferase activity], in Liver (PMID 32894639)
- eupafolin inhibits the reaction [[[Streptozocin co-treated with the compound] affects glycogen metabolic process] which results in decreased abundance of Glycogen], in Liver (PMID 37566541)
- Quercetin inhibits the reaction [[[Streptozocin co-treated with the compound] affects glycogen metabolic process] which results in decreased abundance of Glycogen], in Liver (PMID 37566541)
- [Streptozocin co-treated with the compound] affects glycogen metabolic process, in Liver (PMID 37566541)
- [[Streptozocin co-treated with the compound] affects glycogen metabolic process] which results in decreased abundance of Glycogen, in Liver (PMID 37566541)
- the compound results in increased histone H3 acetylation, in Aorta (PMID 23422569)
- Resveratrol inhibits the reaction [the compound results in increased histone H3 acetylation], in Aorta (PMID 23422569)
- [Alloxan co-treated with the compound] affects insulin secretion, in Serum (PMID 26429928)
- [Methionine co-treated with Thiamine co-treated with the compound co-treated with alpha-Tocopherol co-treated with Zinc] inhibits the reaction [[Isoniazid co-treated with Rifampin co-treated with Ethambutol co-treated with Pyrazinamide] results in increased lipid catabolic process], in Testis (PMID 27919644)
- Pioglitazone inhibits the reaction [[Streptozocin co-treated with the compound] results in increased lipid catabolic process], in Liver (PMID 29247773)
- Resveratrol inhibits the reaction [[Streptozocin co-treated with the compound] results in increased lipid catabolic process], in Blood (PMID 23406761)
- Resveratrol inhibits the reaction [[Streptozocin co-treated with the compound] results in increased lipid catabolic process], in Retina (PMID 23406761)
- Saponins inhibits the reaction [[Streptozocin co-treated with the compound] results in increased lipid catabolic process], in Liver (PMID 29247773)
- [Streptozocin co-treated with the compound co-treated with Dronabinol] results in increased lipid catabolic process, in Kidney (PMID 31081965)
- [[Streptozocin co-treated with the compound co-treated with Dronabinol] results in increased lipid catabolic process] which results in increased abundance of Lipid Peroxides, in Kidney (PMID 31081965)
- [[Streptozocin co-treated with the compound co-treated with Dronabinol] results in increased lipid catabolic process] which results in increased abundance of Malondialdehyde, in Kidney (PMID 31081965)
- [Streptozocin co-treated with the compound] results in increased lipid catabolic process, in Blood (PMID 23406761)
- [Streptozocin co-treated with the compound] results in increased lipid catabolic process, in Retina (PMID 23406761)
- [Streptozocin co-treated with the compound] results in increased lipid catabolic process, in Liver (PMID 29247773)
- [Streptozocin co-treated with the compound] results in increased lipid catabolic process, in Kidney (PMID 31081965)
- [[Streptozocin co-treated with the compound] results in increased lipid catabolic process] which results in increased abundance of Lipid Peroxides, in Kidney (PMID 31081965)
- [[Streptozocin co-treated with the compound] results in increased lipid catabolic process] which results in increased abundance of Malondialdehyde, in Kidney (PMID 31081965)
- [the compound co-treated with S-Adenosylmethionine co-treated with Hydralazine] inhibits the reaction [[Sucrose co-treated with Orotic Acid] results in increased lipid droplet formation], in Liver (PMID 33408299)
- [Saccharin affects metabolic process] which results in decreased abundance of the compound, in Feces (PMID 35588986)
- [[the compound co-treated with Glucose] results in increased NAD salvage] which results in increased abundance of NAD, in Islets of Langerhans, Cells, Cultured (PMID 33606677)
- tannic acid inhibits the reaction [[[the compound co-treated with Glucose] results in increased NAD salvage] which results in increased abundance of NAD], in Islets of Langerhans, Cells, Cultured (PMID 33606677)
- [the compound results in decreased activity of SIRT1 protein] inhibits the reaction [AICA ribonucleotide inhibits the reaction [Palmitic Acid affects negative regulation of cAMP-dependent protein kinase activity]], in Adipose Tissue (PMID 25108154)
- [the compound results in decreased activity of SIRT1 protein] inhibits the reaction [Metformin inhibits the reaction [Palmitic Acid affects negative regulation of cAMP-dependent protein kinase activity]], in Adipose Tissue (PMID 25108154)
- [the compound results in decreased activity of SIRT1 protein] inhibits the reaction [Resveratrol inhibits the reaction [Palmitic Acid affects negative regulation of cAMP-dependent protein kinase activity]], in Adipose Tissue (PMID 25108154)
- [the compound results in decreased activity of SIRT1 protein] inhibits the reaction [Salicylic Acid inhibits the reaction [Palmitic Acid affects negative regulation of cAMP-dependent protein kinase activity]], in Adipose Tissue (PMID 25108154)
- [Methionine co-treated with Thiamine co-treated with the compound co-treated with alpha-Tocopherol co-treated with Zinc] inhibits the reaction [[Isoniazid co-treated with Rifampin co-treated with Ethambutol co-treated with Pyrazinamide] results in decreased negative regulation of mitotic cell cycle], in Testis, Spermatogonia (PMID 27919644)
- the compound inhibits the reaction [Letrozole results in increased negative regulation of progesterone secretion], in Serum (PMID 32298659)
- the compound inhibits the reaction [Letrozole results in increased negative regulation of protein serine/threonine kinase activity], in Adipose Tissue (PMID 32298659)
- [colistinmethanesulfonic acid affects nicotinamide metabolic process] which results in increased abundance of the compound, in Liver (PMID 35189178)
- [the compound co-treated with S-Adenosylmethionine co-treated with Hydralazine] inhibits the reaction [[Sucrose co-treated with Orotic Acid] results in increased nicotinamide metabolic process], in Liver (PMID 33408299)
- [the compound co-treated with S-Adenosylmethionine co-treated with Hydralazine] inhibits the reaction [[[Sucrose co-treated with Orotic Acid] results in increased nicotinamide metabolic process] which results in decreased abundance of the compound], in Liver (PMID 33408299)
- [the compound co-treated with S-Adenosylmethionine co-treated with Hydralazine] results in increased nicotinamide metabolic process, in Liver (PMID 33408299)
- [[the compound co-treated with S-Adenosylmethionine co-treated with Hydralazine] results in increased nicotinamide metabolic process] which results in increased abundance of N(1)-methylnicotinamide, in Liver (PMID 33408299)
- [[Sucrose co-treated with Orotic Acid] results in increased nicotinamide metabolic process] which results in decreased abundance of the compound, in Liver (PMID 33408299)
- the compound inhibits the reaction [Resveratrol inhibits the reaction [Ethanol affects positive regulation of apoptotic process]], in Schwann Cells, Cells, Cultured (PMID 23770283)
- [the compound results in decreased activity of SIRT1 protein] which affects positive regulation of apoptotic process, in Adventitia, Aorta, Thoracic, Cells, Cultured (PMID 23479127)
- Berberine inhibits the reaction [the compound inhibits the reaction [Glucose results in increased positive regulation of autophagy]], in Kidney, Cell Line (PMID 39127087)
- the compound inhibits the reaction [Glucose results in increased positive regulation of autophagy], in Kidney, Cell Line (PMID 39127087)
- Berberine inhibits the reaction [the compound promotes the reaction [Glucose results in increased positive regulation of cell death]], in Kidney, Cell Line (PMID 39127087)
- the compound promotes the reaction [Glucose results in increased positive regulation of cell death], in Kidney, Cell Line (PMID 39127087)
- the compound results in increased positive regulation of cell death, in Kidney, Cell Line (PMID 39127087)
- the compound inhibits the reaction [perfluorooctane sulfonic acid results in increased positive regulation of cell migration], in Kidney Tubules, Epithelial Cells, Cell Line (PMID 28973641)
- the compound inhibits the reaction [Sirolimus inhibits the reaction [Glucose results in decreased positive regulation of cell population proliferation]], in Mesangial Cells, Cells, Cultured (PMID 22561310)
- the compound results in decreased positive regulation of cell population proliferation, in Mesangial Cells, Cells, Cultured (PMID 22561310)
- the compound inhibits the reaction [Sirolimus inhibits the reaction [Glucose results in increased positive regulation of cellular senescence]], in Mesangial Cells, Cells, Cultured (PMID 22561310)
- the compound results in increased positive regulation of cellular senescence, in Mesangial Cells, Cells, Cultured (PMID 22561310)
- the compound inhibits the reaction [perfluorooctane sulfonic acid results in increased positive regulation of epithelial to mesenchymal transition], in Kidney Tubules, Epithelial Cells, Cell Line (PMID 28973641)
- the compound promotes the reaction [imeglimin promotes the reaction [Glucose results in increased positive regulation of insulin secretion involved in cellular response to glucose stimulus]], in Islets of Langerhans, Cells, Cultured (PMID 33606677)
- the compound inhibits the reaction [Sirolimus inhibits the reaction [Glucose results in decreased positive regulation of mitotic cell cycle]], in Mesangial Cells, Cells, Cultured (PMID 22561310)
- the compound results in decreased positive regulation of mitotic cell cycle, in Mesangial Cells, Cells, Cultured (PMID 22561310)
- acetovanillone inhibits the reaction [the compound affects positive regulation of NAD(P)H oxidase activity], in Aorta (PMID 23422569)
- the compound affects positive regulation of NAD(P)H oxidase activity, in Aorta (PMID 23422569)
- Resveratrol inhibits the reaction [[Streptozocin co-treated with the compound] results in increased positive regulation of NIK/NF-kappaB signaling], in Heart (PMID 23677724)
- [Streptozocin co-treated with the compound] results in increased positive regulation of NIK/NF-kappaB signaling, in Heart (PMID 23677724)
- acetovanillone inhibits the reaction [the compound affects positive regulation of reactive oxygen species biosynthetic process], in Aorta (PMID 23422569)
- the compound affects positive regulation of reactive oxygen species biosynthetic process, in Aorta (PMID 23422569)
- the compound inhibits the reaction [ethylene dichloride results in decreased positive regulation of serotonin uptake], in Brain, Synaptosomes (PMID 16350752)
- the compound promotes the reaction [Glucose results in increased positive regulation of superoxide anion generation], in Kidney, Cell Line (PMID 39127087)
- the compound inhibits the reaction [Letrozole results in increased positive regulation of testosterone secretion], in Serum (PMID 32298659)
- Dronabinol inhibits the reaction [[Streptozocin co-treated with the compound] results in increased protein oxidation], in Kidney (PMID 31081965)
- [Streptozocin co-treated with the compound] results in increased protein oxidation, in Kidney (PMID 31081965)
- [Indomethacin affects pyridine metabolic process] which results in decreased abundance of the compound, in Urine (PMID 36868495)
- [Cisplatin affects regulation of metabolic process] which results in decreased abundance of the compound, in Kidney (PMID 31926187)
- the compound inhibits the reaction [ethylene dichloride affects regulation of P-type sodium:potassium-exchanging transporter activity], in Brain, Synaptosomes (PMID 16350752)
- [Streptozocin co-treated with the compound co-treated with Dietary Fats] results in decreased response to insulin, in Liver (PMID 25849131)
- [Methionine co-treated with Thiamine co-treated with the compound co-treated with alpha-Tocopherol co-treated with Zinc] inhibits the reaction [[Isoniazid co-treated with Rifampin co-treated with Ethambutol co-treated with Pyrazinamide] results in decreased spermatogenesis], in Testis, Spermatocytes (PMID 27919644)
- [Methionine co-treated with Thiamine co-treated with the compound co-treated with alpha-Tocopherol co-treated with Zinc] inhibits the reaction [[Isoniazid co-treated with Rifampin co-treated with Ethambutol co-treated with Pyrazinamide] results in decreased superoxide dismutase activity], in Testis (PMID 27919644)
- Pioglitazone inhibits the reaction [[Streptozocin co-treated with the compound] results in decreased superoxide dismutase activity], in Liver (PMID 29247773)
- Resveratrol inhibits the reaction [[Streptozocin co-treated with the compound] results in decreased superoxide dismutase activity], in Heart (PMID 23677724)
- Resveratrol inhibits the reaction [[Streptozocin co-treated with the compound] results in decreased superoxide dismutase activity], in Retina (PMID 23406761)
- Resveratrol inhibits the reaction [[Streptozocin co-treated with the compound] results in decreased superoxide dismutase activity], in Blood (PMID 23406761)
- Saponins inhibits the reaction [[Streptozocin co-treated with the compound] results in decreased superoxide dismutase activity], in Liver (PMID 29247773)
- [Streptozocin co-treated with the compound] results in decreased superoxide dismutase activity, in Heart (PMID 23677724)
- [Streptozocin co-treated with the compound] results in decreased superoxide dismutase activity, in Retina (PMID 23406761)
- [Streptozocin co-treated with the compound] results in decreased superoxide dismutase activity, in Blood (PMID 23406761)
- [Streptozocin co-treated with the compound] results in decreased superoxide dismutase activity, in Liver (PMID 29247773)
- the compound affects triglyceride homeostasis, in Blood (PMID 32298659)
- [the compound affects triglyceride homeostasis] which results in decreased abundance of Triglycerides, in Blood (PMID 32298659)
- [the compound co-treated with S-Adenosylmethionine co-treated with Hydralazine] inhibits the reaction [[Sucrose co-treated with Orotic Acid] results in decreased triglyceride homeostasis], in Liver (PMID 33408299)
- [the compound co-treated with S-Adenosylmethionine co-treated with Hydralazine] inhibits the reaction [[[Sucrose co-treated with Orotic Acid] results in decreased triglyceride homeostasis] which results in increased abundance of Triglycerides], in Liver (PMID 33408299)
- eupafolin inhibits the reaction [[[Streptozocin co-treated with the compound] affects triglyceride metabolic process] which results in increased abundance of Triglycerides], in Serum (PMID 37566541)
- Quercetin inhibits the reaction [[[Streptozocin co-treated with the compound] affects triglyceride metabolic process] which results in increased abundance of Triglycerides], in Serum (PMID 37566541)
- [Streptozocin co-treated with the compound] affects triglyceride metabolic process, in Serum (PMID 37566541)
- [[Streptozocin co-treated with the compound] affects triglyceride metabolic process] which results in increased abundance of Triglycerides, in Serum (PMID 37566541)
- acetovanillone inhibits the reaction [the compound inhibits the reaction [Acetylcholine affects vasodilation]], in Aorta (PMID 23422569)
- Clofibrate inhibits the reaction [the compound inhibits the reaction [Acetylcholine affects vasodilation]], in Aorta (PMID 23422569)
- the compound inhibits the reaction [Acetylcholine affects vasodilation], in Aorta (PMID 23422569)
- the compound inhibits the reaction [AICA ribonucleotide promotes the reaction [Acetylcholine affects vasodilation]], in Adipose Tissue, Aorta, Thoracic (PMID 25108154)
- the compound inhibits the reaction [Calcimycin affects vasodilation], in Aorta (PMID 23422569)
- the compound inhibits the reaction [Metformin promotes the reaction [Acetylcholine affects vasodilation]], in Adipose Tissue, Aorta, Thoracic (PMID 25108154)
- the compound inhibits the reaction [Resveratrol promotes the reaction [Acetylcholine affects vasodilation]], in Adipose Tissue, Aorta, Thoracic (PMID 25108154)
- the compound inhibits the reaction [Salicylic Acid promotes the reaction [Acetylcholine affects vasodilation]], in Adipose Tissue, Aorta, Thoracic (PMID 25108154)
- Resveratrol inhibits the reaction [the compound inhibits the reaction [Acetylcholine affects vasodilation]], in Aorta (PMID 23422569)

Compound: Niacinamide (MeSH D009536)
